HMMR (Homo sapiens): relations recorded in Comparative Toxicogenomics Database
Pathway Commons computed the links between genes from records about chemicals. Many just mean that two genes share a chemical or a treatment in the cited papers.

HMMR has its expression controlled by ESR1 [PMID 18310284]; ESR2 [PMID 18310284]; HMMR-AS1 [PMID 33656867]; TP53 [PMID 15016801].
HMMR has its state changed by ALB [PMID 16642209, 16864594]; AQP7 [PMID 11972053, 32406909]; AQP9 [PMID 11972053, 19341753, 32406909]; AS3MT [PMID 28537708, 32406909]; CD44 [PMID 16864594]; CTSL [PMID 23968587, 32406909]; FSHB [PMID 16864594, 21520325]; GSTO1 [PMID 16930657, 32406909]; HAS2 [PMID 11318944, 16864594]; IL1B [PMID 11318944, 16864594]; PNP [PMID 12928150, 19248796, 32406909]; RAD50 [PMID 16864594, 21520325]; SLCO1B1 [PMID 16479312, 32406909]; SMAD2 [PMID 16864594]; SMAD3 [PMID 16864594]; TLR4 [PMID 16864594, 31226360].
HMMR is affected by (-)-epigallocatechin 3-gallate [PMID 22079256]; 17beta-estradiol [PMID 19167446, 23019147]; 2,3,7,8-tetrachlorodibenzodioxine [PMID 21570461, 21802500, 22574217, 26377647, 34747641]; 2-methylcholine [PMID 21179406]; 2-palmitoylglycerol [PMID 37199045]; 5-fluorouracil; Copper [PMID 20971185]; Dasatinib [PMID 20579391]; Enterolactone [PMID 19167446]; N-Nitrosopyrrolidine [PMID 32234424]; N-methyl-4-phenylpyridinium [PMID 24810058]; O-methyleugenol [PMID 32234424]; Resveratrol [PMID 19167446]; acetylsalicylic acid [PMID 11906190]; acrolein [PMID 32699268]; acrylamide [PMID 32763439]; aflatoxin B1 [PMID 20106945, 32234424]; aflatoxin M1 [PMID 30928695]; all-trans-retinoic acid [PMID 33167477]; alpha-pinene [PMID 32699268]; antimycin A [PMID 33512557]; arsenite(3-) [PMID 32406909]; azathioprine [PMID 22623647]; azoxystrobin [PMID 33512557]; benzo[a]pyrene [PMID 20064835, 20106945, 21632981, 21802500, 22316170, 26238291].
HMMR is affected by benzo[a]pyrene diol epoxide I [PMID 20018196, 20382639, 26238291]; bis(2-chloroethyl) sulfide [PMID 25102026]; bisphenol A [PMID 25181051, 29275510, 33243503, 34947998]; calcitriol [PMID 21592394]; cisplatin [PMID 21151649, 21858171, 27392435, 27594783, 33545341]; cobalt dichloride [PMID 19376846]; copper(II) sulfate [PMID 19549813]; coumestrol [PMID 18310284, 19167446]; cyclosporin A [PMID 20106945, 21632981, 25562108]; deguelin [PMID 33512557]; diallyl trisulfide [PMID 34995734]; dibutyl phthalate [PMID 21266533, 28973377]; dichloroacetic acid [PMID 33405312]; dicrotophos [PMID 28302478]; dimethylarsinous acid [PMID 23876855]; doxorubicin [PMID 19073829, 29803840, 30031762]; formaldehyde [PMID 23649840]; hyaluronic acid; hydrogen peroxide [PMID 21179406]; irinotecan [PMID 15956246]; kojic acid [PMID 16595896]; lead(0) [PMID 28903495]; leflunomide [PMID 28988120]; levonorgestrel [PMID 19074003]; lucanthone [PMID 21148553].
HMMR is affected by methotrexate [PMID 24657277]; methylmercury chloride [PMID 34089799]; niclosamide [PMID 28284560]; ozone [PMID 32699268]; paclitaxel [PMID 15907983]; palbociclib [PMID 22869556]; paracetamol [PMID 22230336, 29067470]; paraquat [PMID 35182771]; perfluorononanoic acid [PMID 32588087]; picoxystrobin [PMID 33512557]; piroxicam [PMID 21858171]; potassium chromate [PMID 22079256]; progesterone [PMID 18070364, 21795739]; propanal [PMID 26079696]; quercetin [PMID 21632981]; rotenone [PMID 33512557]; silicon dioxide [PMID 25351596, 29341224]; sodium arsenite [PMID 29301061, 36586010]; sulforaphane [PMID 31838189]; sulindac [PMID 11906190]; sunitinib [PMID 31533062]; testosterone [PMID 21592394]; testosterone undecanoate [PMID 19074003]; trichloroethene [PMID 19109764]; trichostatin A [PMID 28542535].
HMMR is affected by tunicamycin [PMID 22378314]; valproic acid [PMID 17292431, 23179753, 25979313, 27188386, 28001369]; volatile organic compound [PMID 32699268]; vorinostat [PMID 27188386]; zoledronic acid [PMID 24714768].
HMMR is in a complex with G3BP1.